alpha-ketobutyric acid
Homo sapiens, Comparative Toxicogenomics Database, MeSH C005087

Interactions in context:
- alpha-ketobutyric acid inhibits the reaction [SLC16A1 protein results in increased uptake of Butyrates] (PMID 19023563)

Effects on cell and tissue processes:
- [Methotrexate affects carboxylic acid metabolic process] which results in increased abundance of alpha-ketobutyric acid, in Lymphocytes, Cell Line, Tumor (PMID 36531023)
